A KEGG ortholog group

[Pathways]
* Alzheimer disease (map05010)
* Parkinson disease (map05012)

[Functional classification]
* KEGG Orthology (KO) > Brite Hierarchies > Protein families: signaling and cellular processes > Transporters
* Transporters > Solute carrier family (SLC) > SLC39: Metal ion transporter

This ortholog is solute carrier family 39 (zinc transporter), member 9.
KEGG ortholog K14715
Symbol: SLC39A9, ZIP9

[Genes in model organisms]
* Homo sapiens (human): SLC39A9
* Mus musculus (house mouse): Slc39a9
* Drosophila melanogaster (fruit fly): Zip102B
* Caenorhabditis elegans (nematode): zipt-9
* Saccharomyces cerevisiae (budding yeast): ATX2
* Rattus norvegicus (rat): Slc39a9
* Danio rerio (zebrafish): slc39a9, unm_sa35587

[Cross-references]
* TC: 2.A.5.2.1 2.A.5.7.1

[References]
* Matsuura W et al. SLC39A9 (ZIP9) regulates zinc homeostasis in the secretory pathway: characterization of the ZIP subfamily I protein in vertebrate cells. Biosci Biotechnol Biochem 73:1142-8 (2009) doi:10.1271/bbb.80910
